Relations of Homo sapiens MIR579 in Comparative Toxicogenomics Database, through Pathway Commons

MIR579 is affected by 17beta-estradiol [PMID 22113133]; Silver [PMID 24974767]; methylisothiazolinone [PMID 31629900].